One subsystem of OptFlux repository model iCM925, a genome-scale metabolic model of an organism that the file does not name: 9 reactions and 10 genes.

reaction | equation | compartment | EC | gene rule | PMID
N-acetylmuramoyl-L-alanine amidase | acmama + h2o => acmam + ala-L | cytoplasm | 3.5.1.28 | Cbei_4698 or Cbei_4699 | -
UAAGLS1 | atp + lys-L + uamag => adp + h + pi + uAgl | cytoplasm | 6.3.2.7 | Cbei_1580 | -
UAMAGLL2 | alaala + atp + uAgl => adp + 2 h + pi + uagglaa | cytoplasm | - | Cbei_1581 | -
PAPPT5 | 3 h + uagglaa + udcpp <=> muracglaadpund + ump | cytoplasm | - | Cbei_1582 | -
PAPPT6 | h + muracglaadpund + uacgam <=> udp + unddpamagaglaa | cytoplasm | - | Cbei_4320 | -
UDAMAGAL2 | atp + nh4 + unddpamagaglaa => adp + h + pi + undpamagaiglaa | cytoplasm | - | Cbei_0444 or Cbei_4206 | -
Undecaprenyl-diphosphatase | h2o + udcpdp => h + pi + udcpp | cytoplasm | - | Cbei_0997 or Cbei_2339 | -
Phospho-N-acetylmuramoyl-pentapeptide-transferase (meso-2,6-diaminopimelate) | udcpp + ugmda => uagmda + ump | cytoplasm | 2.7.8.13 | Cbei_1582 | -
UDP-N-acetylglucosamine-N-acetylmuramyl-(pentapeptide)pyrophosphoryl-undecaprenol N-acetylglucosamine transferase | uacgam + uagmda => h + uaagmda + udp | cytoplasm | 2.4.1.227 | Cbei_4320 | -

Genes: Cbei_4698, Cbei_4699, Cbei_1582, Cbei_4320, Cbei_1580, Cbei_1581, Cbei_0444, Cbei_4206, Cbei_0997, Cbei_2339

Subsystem: Peptidoglycan biosynthesis